A compound

Properties:
Formula: C5H4N2O2
Exact mass: 124.0273
Mol weight: 124.10

Classification:
Prodrugs [br08324.html]

The compound described above: Pyrazinoic acid
KEGG compound C19915
Also called: 2-Pyrazinecarboxylic acid

Comment:
Pyrazinamide metabolite

Cross-references:
CAS: 98-97-5
PubChem: 135626381
ChEBI: 71311
PDB-CCD: VGL[PDBj]
